Organism: Homo sapiens

Regulation collected from pathway and interaction resources:
AR (Androgen receptor) regulates transcription of [this gene product] [HTRIdb; PMID 20610535]
E2F6 (Transcription factor E2F6) induces transcription of [this gene product] [HTRI, HTRIdb, DoRothEA confidence D; PMID 12909625]
HIF1A (Hypoxia-inducible factor 1-alpha) regulates transcription of [this gene product] [HTRIdb; PMID 19828020]
TP53 (Cellular tumor antigen p53) induces transcription of [this gene product] [SIGNOR; PMID 26469958]
Small molecules without a cited paper, each acts on [this gene product]: 36314 [CancerDrugsDB]
Binding partners, no direction known: FNTA [HINT, HPRD, HuRI, IntAct, Lit-BM-17, SPIKE; PMID 11687658, 12036349, 12825937, 15170324, 15248757, 15451670, 16893176, 17208314, 19246009, 33961781, 9065406, 32296183, 26186194, 16189514]; PTP4A3 [HPRD, SPIKE; PMID 10747914, 17145710]

Intercellular roles and location: intracellular, receptor

Target: FNTB
Identifier: P49356
Protein name: Protein farnesyltransferase subunit beta